ING3 (Homo sapiens): relations recorded in Comparative Toxicogenomics Database
Pathway Commons computed the links between genes from records about chemicals. Many just mean that two genes share a chemical or a treatment in the cited papers.

ING3 has its expression controlled by NOG [PMID 27188386].
ING3 is affected by (+)-catechin [PMID 24763279]; 2,2',4,4'-Tetrabromodiphenyl ether [PMID 19095052]; 2-methylcholine [PMID 21179406]; Arsenic [PMID 18414638]; CGP 52608 [PMID 28238834]; CH-223191 [PMID 29704546]; N(alpha)-methyl-L-tryptophan [PMID 31054353]; N-methyl-4-phenylpyridinium [PMID 24810058]; aldehyde [PMID 25014914]; antimony(0) [PMID 17547211]; aristolochic acid A [PMID 33212167]; benzo[a]pyrene diol epoxide I [PMID 19150397, 20018196]; bisphenol A [PMID 25181051, 29275510]; butanal [PMID 26079696]; cadmium atom [PMID 35301059]; cisplatin [PMID 27392435]; cyclosporin A [PMID 25562108]; dicrotophos [PMID 28302478]; dipotassium bis[mu-tartrato(4-)]diantimonate(2-) trihydrate [PMID 17547211]; dorsomorphin [PMID 27188386]; doxorubicin [PMID 29803840]; entinostat [PMID 27188386]; irinotecan [PMID 18927307]; iron dichloride [PMID 35984750]; methyl methanesulfonate [PMID 23649840].
ING3 is affected by methylmercury chloride [PMID 28001369]; p-chloromercuribenzoic acid [PMID 26272509, 27188386]; pentanal [PMID 26079696]; phenol [PMID 17547211]; propanal [PMID 26079696]; resorcinol [PMID 22623647]; rotenone [PMID 29955902]; sunitinib [PMID 31533062]; tert-butyl hydroperoxide [PMID 15336504]; testosterone [PMID 33359661]; thalidomide [PMID 20525221]; thimerosal [PMID 27188386]; torcetrapib [PMID 23228038]; trichostatin A [PMID 24935251]; urethane [PMID 28818685]; valproic acid [PMID 17292431, 17963808, 23179753, 24935251, 25979313, 27188386].
ING3 is in a complex with RORA.